EC 2.4.2.1: purine-nucleoside phosphorylase (BRENDA) (part 4 of 13)
Reaction: purine deoxyribonucleoside + phosphate = purine + 2-deoxy-alpha-D-ribose 1-phosphate

Luic, M.; Koellner, G.; Yokomatsu, T.; Shibuya, S.; Bzowska, A. Calf spleen purine-nucleoside phosphorylase: crystal structure of the binary complex with a potent multisubstrate analogue inhibitor (2004), Acta Crystallogr. Sect. D, 60, 1417-1424.
Organisms: Bos taurus
Inhibitors (-): 9-(5,5-difluoro-5-phosphonopentyl)guanine
Source tissue: spleen (calf)
Crystal structure: binary complex of the trimeric enzyme with the potent ground-state analog inhibitor 9-(5,5-difluoro-5-phosphonopentyl)guanine crystallized in the cubic space group P2(1)3 with unit-cell parameter a = 93.183 A

Schnick, C.; Robien, M.A.; Brzozowski, A.M.; Dodson, E.J.; Murshudov, G.N.; Anderson, L.; Luft, J.R.; Mehlin, C.; Hol, W.G.; Brannigan, J.A.; Wilkinson, A.J. Structures of Plasmodium falciparum purine nucleoside phosphorylase complexed with sulfate and its natural substrate inosine (2005), Acta Crystallogr. Sect. D, 61, 1245-1254.
Organisms: Plasmodium falciparum
Natural substrates and products: inosine + phosphate -> hypoxanthine + alpha-D-ribose 1-phosphate
Crystal structure: structures of purine nucleoside phosphorylase complexed with sulfate and its natural substrate inosine

Grenha, R.; Levdikov, V.M.; Fogg, M.J.; Blagova, E.V.; Brannigan, J.A.; Wilkinson, A.J.; Wilson, K.S. Structure of purine nucleoside phosphorylase (DeoD) from Bacillus anthracis (2005), Acta Crystallogr. Sect. F, 61, 459-462.
Organisms: Bacillus anthracis
Protein: deoD (Q81T09)
Crystal structure: 2.24 A resolution
Names used: DeoD; purine nucleoside phosphorylase DeoD

Silva, R.G.; Pereira, J.H.; Canduri, F.; de Azevedo, W.F., Jr.; Basso, L.A.; Santos, D.S. Kinetics and crystal structure of human purine nucleoside phosphorylase in complex with 7-methyl-6-thio-guanosine (2005), Arch. Biochem. Biophys., 442, 49-58.
Organisms: Homo sapiens
Substrates and products: 7-methyl-6-thio-guanosine + phosphate -> 7-methyl-6-thioguanine + alpha-D-ribose 1-phosphate
KM: 0.094 mM for phosphate (pH 7.6); 0.358 mM for 7-methyl-6-thio-guanosine (pH 7.6)
Crystal structure: recombinant enzyme in complex with 7-methyl-6-thio-guanosine

Canduri, F.; Fadel, V.; Basso, L.A.; Palma, M.S.; Santos, D.S.; de Azevedo, W.F., Jr. New catalytic mechanism for human purine nucleoside phosphorylase (2005), Biochem. Biophys. Res. Commun., 327, 646-649.
Organisms: Homo sapiens
Protein: PNP (P00491)
Substrates and products: inosine + phosphate -> hypoxanthine + alpha-D-ribose 1-phosphate (mechanism)
Inhibitors (-): acyclovir; immucillin-H

Bennett, E.M.; Li, C.; Allan, P.W.; Parker, W.B.; Ealick, S.E. Structural basis for substrate specificity of Escherichia coli purine nucleoside phosphorylase (2003), J. Biol. Chem., 278, 47110-47118.
Organisms: Escherichia coli
Protein: deoD (P0ABP8)
Substrates and products: 2-fluoro-2-deoxyadenosine + phosphate -> adenine + 2-fluoro-2-deoxy-alpha-D-ribose 1-phosphate; 2-fluoroadenosine + phosphate -> 2-fluoroadenine + alpha-D-ribose 1-phosphate; 9-beta-D-(2-deoxyribofuranosyl)-6-methylthiopurine + phosphate -> 6-methylthiopurine + 2-deoxy-alpha-D-ribose 1-phosphate; 9-beta-D-ribofuranosyl-6-methylthiopurine + phosphate -> 6-methylthiopurine + alpha-D-ribose 1-phosphate; adenosine + phosphate -> adenine + alpha-D-ribose 1-phosphate; inosine + phosphate -> hypoxanthine + alpha-D-ribose 1-phosphate
KM: 0.009 mM for 9-beta-D-ribofuranosyl-6-methylthiopurine (pH 7.4, 25°C); 0.012 mM for 2-fluoroadenosine (pH 7.4, 25°C); 0.023 mM for 2-fluoro-2'-deoxyadenosine (pH 7.4, 25°C); 0.046 mM for adenosine (pH 7.4, 25°C); 0.096 mM for Inosine (pH 7.4, 25°C); 0.126 mM for 9-beta-D-(2-deoxyribofuranosyl)-6-methylthiopurine (pH 7.4, 25°C)
kcat: 1.1 s-1 for 9-beta-D-ribofuranosyl-6-methylthiopurine (pH 7.4, 25°C); 2.05 s-1 for 2-fluoroadenosine (pH 7.4, 25°C); 2.77 s-1 for 2-fluoro-2'-deoxyadenosine (pH 7.4, 25°C); 3.3 s-1 for adenosine (pH 7.4, 25°C); 4 s-1 for Inosine (pH 7.4, 25°C); 9.7 s-1 for 9-beta-D-(2-deoxyribofuranosyl)-6-methylthiopurine (pH 7.4, 25°C)
Crystal structure: hanging drop vapor diffusion method. Enzyme in complex with nucleoside analogs: 2-fluoroadenosine, 9-beta-D-ribofuranosyl-6-methylthiopurine, 2-fluoro-2'-deoxyadenosine, 9-beta-D-(2-deoxyribofuranosyl)-6-methylthiopurine, adenosine, formycin B, 7-deazaadenosine, 9-beta-D-arabinofuranosyl-adenine, 9-beta-D-xylofuranosyl-adenine or inosine

Shi, W.; Ting, L.M.; Kicska, G.A.; Lewandowicz, A.; Tyler, P.C.; Evans, G.B.; Furneaux, R.H.; Kim, K.; Almo, S.C.; Schramm, V.L. Plasmodium falciparum purine nucleoside phosphorylase: crystal structures, immucillin inhibitors, and dual catalytic function (2004), J. Biol. Chem., 279, 18103-18106.
Organisms: Homo sapiens, Plasmodium falciparum
Protein: PNP (P00491) [Homo sapiens]
Substrates and products: 5'-methylthioinosine + phosphate -> hypoxanthine + 5-methylthio-alpha-D-ribose 1-phosphate [Homo sapiens]; inosine + phosphate -> hypoxanthine + alpha-D-ribose 1-phosphate [Plasmodium falciparum, Homo sapiens]; methylthioinosine + phosphate -> methylthiohypoxanthine + alpha-D-ribose 1-phosphate [Plasmodium falciparum, Homo sapiens]
Inhibitors (-): 5'-methylthio-immucillin-H (favors inhibition of Plasmodium falciparum purine nucleoside phosphorylase over human enzyme) [Homo sapiens]; 5'-methylthio-immucillin-H (favours inhibition of Plasmodium falciparum purine nucleoside phosphorylase over human enzyme) [Plasmodium falciparum]
KM: 0.0047 mM for Inosine (pH 7.5, 25°C) [Plasmodium falciparum]; 0.012 mM for Methylthioinosine (pH 7.5, 25°C) [Homo sapiens]; 0.016 mM for Methylthioinosine (pH 7.5, 25°C) [Plasmodium falciparum]; 0.038 mM for Inosine (pH 7.5, 25°C) [Homo sapiens]
kcat: 0.2 s-1 for Methylthioinosine (pH 7.5, 25°C) [Homo sapiens]; 1.5 s-1 for Methylthioinosine (pH 7.5, 25°C) [Plasmodium falciparum]; 1.7 s-1 for Inosine (pH 7.5, 25°C) [Plasmodium falciparum]; 31 s-1 for Inosine (pH 7.5, 25°C) [Homo sapiens]
Crystal structure: enzyme in complex with the inhibitor 5'-methylthio-immucillin-H, hanging-drop vapor-diffusion method [Plasmodium falciparum]

Zang, Y.; Wang, W.H.; Wu, S.W.; Ealick, S.E.; Wang, C.C. Identification of a subversive substrate of Trichomonas vaginalis purine nucleoside phosphorylase and the crystal structure of the enzyme-substrate complex (2005), J. Biol. Chem., 280, 22318-22325.
Organisms: Trichomonas vaginalis
Substrates and products: 2-fluoro-2-deoxyadenosine + phosphate -> adenine + 2-fluoro-2-deoxy-alpha-D-ribose 1-phosphate (product: the product 2-fluoroadenine is highly cytotoxic for Trichomonas vaginalis)
Inhibitors (-): 2-fluoro-2'-deoxyadenosine (the substrate releases highly cytotoxic 2-fluoroadenine. 2-Fluoro-2'-deoxyadenosine and 2-fluoroadenine exert strong inhibition of Trichomonas vaginalis growth with estimated IC50 values of 106 nM and 84 nM. 2-Fluoro-2'-deoxyadenosine might be useful as a potential chemotherapeutic agent against Trichomonas vaginalis)
IC50: 0.000106-0.000084 mM for 2-fluoro-2'-deoxyadenosine (the substrate releases highly cytotoxic 2-fluoroadenine. 2-Fluoro-2'-deoxyadenosine and 2-fluoroadenine exert strong inhibition of Trichomonas vaginalis growth with estimated IC50 values of 106 nM and 84 nM. 2-Fluoro-2'-deoxyadenosine might be useful as a)
Crystal structure: structures of the enzyme complexed with 2-fluoro-2'-deoxyadenosine, formycin A, adenosine, inosine or 2'-deoxyinosine determined at resolutions ranging from 2.4 to 2.9 A

Tahirov, T.H.; Inagaki, E.; Ohshima, N.; Kitao, T.; Kuroishi, C.; Ukita, Y.; Takio, K.; Kobayashi, M.; Kuramitsu, S.; Yokoyama, S.; Miyano, M. Crystal structure of purine nucleoside phosphorylase from Thermus thermophilus (2004), J. Mol. Biol., 337, 1149-1160.
Organisms: Thermus thermophilus
Substrates and products: guanosine + phosphate -> guanine + alpha-D-ribose 1-phosphate
Crystal structure: crystallizes in space group P4(3)2(1)2 with the unit cell dimensions a = 131.9 A, c = 169.9 A, 1.9 A resolution

Dandanell, G.; Szczepanowski, R.H.; Kierdaszuk, B.; Shugar, D.; Bochtler, M. Escherichia coli purine nucleoside phosphorylase II, the product of the xapA gene (2005), J. Mol. Biol., 348, 113-125.
Organisms: Escherichia coli
Protein: xapA (P45563)
Substrates and products: adenosine + phosphate -> alpha-D-ribose 1-phosphate + adenine (activity with mutant enzyme N239D, wild-type and mutant enzyme Y191L show no activity); guanosine + phosphate -> guanine + alpha-D-ribose 1-phosphate (no activity with mutant enzyme N239D); inosine + phosphate -> hypoxanthine + alpha-D-ribose 1-phosphate; xanthosine + phosphate -> alpha-D-ribose 1-phosphate + xanthine (no activity with mutant enzymes Y191L and N239D)
KM: 0.072 mM for Xanthosine (pH 7.1, 25°C, wild-type enzyme); 0.155 mM for guanosine (pH 7.1, 25°C, wild-type enzyme); 0.231 mM for Inosine (pH 7.1, 25°C, mutant enzyme Y191L); 0.249 mM for guanosine (pH 7.1, 25°C, mutant enzyme Y191L); 0.262 mM for adenosine (pH 7.1, 25°C, mutant enzyme N239D); 0.963 mM for Inosine (pH 7.1, 25°C, wild-type enzyme)
Variants: N239D (mutant enzyme shows no activity with the wild-type substrates inosine, xanthosine and guanosine. Unlike the wild-type enzyme, the mutant enzyme shows activity with adenosine); Y191L (mutant enzyme shows no activity with the wild-type substrate xanthosine. The ratio of Vmax to Km for inosine as substrate is 1.7fold lower than the ratio for wild-type enzyme)
Crystal structure: two crystal forms in presence of guanine and phosphate and a third crystal form in presence of xanthine and phosphate, crystals are grown at pH values between 8 and 9, crystals can not be grown at physiologic pH, no good crystals can be obtained in presence of xanthosine, guanosine or ribose 1-phosphate
Names used: PNP-II; purine nucleoside phosphorylase II

Pereira, H.D.; Franco, G.R.; Cleasby, A.; Garratt, R.C. Structures for the potential drug target purine nucleoside phosphorylase from Schistosoma mansoni causal agent of Schistosomiasis (2005), J. Mol. Biol., 353, 584-599.
Organisms: Schistosoma mansoni
Crystal structure: hanging-drop vapor-diffusion method, 1. enzyme in complex with sulfobetaine 195 and acetate, 2. enzyme in complex with both phosphate and acetate, 3. enzyme in complex with acetate

Silva, R.G.; Santos, D.S.; Basso, L.A.; Oses, J.P.; Wofchuk, S.; Portela, L.V.; Souza, D.O. Purine nucleoside phosphorylase activity in rat cerebrospinal fluid (2004), Neurochem. Res., 29, 1831-1835.
Organisms: Rattus norvegicus
Substrates and products: 2-amino-6-mercapto-7-methylpurine ribonucleoside + phosphate -> alpha-D-ribose 1-phosphate + 2-amino-6-mercapto-7-methylpurine
KM: 0.1425 mM for 2-amino-6-mercapto-7-methylpurine ribonucleoside (pH 7.6); 0.1868 mM for phosphate (pH 7.6)
Source tissue: cerebrospinal fluid
Names used: PNP

Iwanow, M.; Magnowska, L.; Yokomatsu, T.; Shibuya, S.; Bzowska, A. Interactions of potent multisubstrate analogue inhibitors with purine nucleoside phosphorylase from calf spleen--kinetic and spectrofluorimetric studies (2003), Nucleosides Nucleotides Nucleic Acids, 22, 1567-1570.
Organisms: Bos taurus
Substrates and products: 7-methylguanosine + phosphate -> 7-methylguanine + alpha-D-ribose 1-phosphate
Inhibitors (-): (+/-)-cis-1,1-difluoro-2-(tetrahydro-3-piranozyl)ethylphosphonic acid (with (hypoxanthine-9-yl)methyl aglycone, i.e. Yokomatsu compound); 9-(5,5-difluoro-5-phosphonopentyl)guanine (i.e. Danzin compound)
Ki: 0.000001 mM for (+/-)-cis-1,1-difluoro-2-(tetrahydro-3-piranozyl)ethylphosphonic acid (approximate value, with (hypoxanthine-9-yl)methyl aglycone, i.e. Yokomatsu compound); 0.000002 mM for 9-(5,5-difluoro-5-phosphonopentyl)guanine (approximate value)
Source tissue: spleen

Silva, R.G.; Carvalho, L.P.; Oliveira, J.S.; Pinto, C.A.; Mendes, M.A.; Palma, M.S.; Basso, L.A.; Santos, D.S. Cloning, overexpression, and purification of functional human purine nucleoside phosphorylase (2003), Protein Expr. Purif., 27, 158-164.
Organisms: Homo sapiens
Substrates and products: 2-amino-6-mercapto-7-methylpurine ribonucleoside + phosphate -> alpha-D-ribose 1-phosphate + ?
Source tissue: liver
Cloning: expression in Escherichia coli
Purification: recombinant

Wierzchowski, J.; Bzowska, A.; Stepniak, K.; Shugar, D. Interactions of calf spleen purine nucleoside phosphorylase with 8-azaguanine, and a bisubstrate analogue inhibitor: implications for the reaction mechanism (2004), Z. Naturforsch. C, 59, 713-725.
Organisms: Bos taurus
Substrates and products: 8-azaguanine + alpha-D-ribose 1-phosphate <=> 8-azaguanosine + phosphate
Inhibitors (-): 9-(2-phosphonylmethoxyethyl)-8-azaguanine (inhibits phosphorolytic and synthetic reaction, competitive)
Source tissue: spleen (calf)

Toms, A.V.; Wang, W.; Li, Y.; Ganem, B.; Ealick, S.E. Novel multisubstrate inhibitors of mammalian purine nucleoside phosphorylase (2005), Acta Crystallogr. Sect. D, D61, 1449-1458.
Organisms: Bos taurus
Protein: PNP (P55859) (calf)
Substrates and products: inosine + phosphate -> hypoxanthine + alpha-D-ribose 1-phosphate
Source tissue: spleen

Canduri, F.; Silva, R.G.; Marangoni dos Santos, D.; Palma, M.S.; Basso, L.A.; Santos, D.S.; Filgueira de Azevedo, W.J. Structure of human PNP complexed with ligands (2005), Acta Crystallogr. Sect. D, D61, 856-862.
Organisms: Homo sapiens
Protein: PNP (P00491) (recombinant)
Crystal structure: hanging drop vapour diffusion. Crystallographic structure of human PNP in complex with guanosine (at 2.80 A resolution), 3'-deoxyguanosine (at 2.86 A resolution) and 8-azaguanine (at 2.85 A resolution)

Murkin, A.S.; Birck, M.R.; Rinaldo-Matthis, A.; Shi, W.; Taylor, E.A.; Almo, S.C.; Schramm, V.L. Neighboring group participation in the transition state of human purine nucleoside phosphorylase (2007), Biochemistry, 46, 5038-5049.
Organisms: Homo sapiens
Protein: PNP (P00491)
Substrates and products: inosine + phosphate -> hypoxanthine + alpha-D-ribose 1-phosphate
Inhibitors (-): 4'-deaza-1'-aza-2'-deoxy-1'-(9-methylene)-immucillin-H; 5'-deoxy-immucillin-H; immucillin-H
Ki: 0.0000000077 mM for 5'-deoxy-immucillin-H (25°C, pH 7.4, mutant enzyme H257G); 0.0000000107 mM for 4'-deaza-1'-aza-2'-deoxy-1'-(9-methylene)-immucillin-H (25°C, pH 7.4, wild-type enzyme, measured in slow-onset tight-binding phase); 0.000000011 mM for immucillin-H (25°C, pH 7.4, mutant enzyme H257G); 0.00000002 mM for 5'-deoxy-immucillin-H (25°C, pH 7.4, wild-type enzyme); 0.000000054 mM for 5'-deoxy-immucillin-H (25°C, pH 7.4, mutant enzyme H257D); 0.0000000579 mM for immucillin-H (25°C, pH 7.4, wild-type enzyme, measured in slow-onset tight-binding phase); 0.000000086 mM for immucillin-H (25°C, pH 7.4, mutant enzyme H257D); 0.000000172 mM for immucillin-H (25°C, pH 7.4, mutant enzyme H257F); 0.000000198 mM for 5'-deoxy-immucillin-H (25°C, pH 7.4, mutant enzyme H257F); 0.00000027 mM for 4'-deaza-1'-aza-2'-deoxy-1'-(9-methylene)-immucillin-H (25°C, pH 7.4, mutant enzyme H257G, measured in slow-onset tight-binding phase); 0.0000009 mM for 4'-deaza-1'-aza-2'-deoxy-1'-(9-methylene)-immucillin-H (25°C, pH 7.4, mutant enzyme H257D, measured in slow-onset tight-binding phase); 0.00000095 mM for 4'-deaza-1'-aza-2'-deoxy-1'-(9-methylene)-immucillin-H (25°C, pH 7.4, mutant enzyme H257F, measured in slow-onset tight-binding phase)
KM: 0.32 mM for Inosine (25°C, pH 7.4); 0.75 mM for Inosine (25°C, pH 7.4); 1.35 mM for Inosine (25°C, pH 7.4)
kcat: 1.3 s-1 for Inosine (25°C, pH 7.4); 1.75 s-1 for Inosine (25°C, pH 7.4); 6.55 s-1 for Inosine (25°C, pH 7.4)
Variants: H257D (kcat/Km for inosine is 1460fold lower than wild-type value, greatly decreased affinity for Immucillin-H); H257F (kcat/Km for inosine is 68fold lower than wild-type value, greatly decreased affinity for Immucillin-H); H257G (kcat/Km for inosine is 610fold lower than wild-type value, greatly decreased affinity for Immucillin-H)
Crystal structure: HsPNP/4'-deaza-1'-aza-2'-deoxy-1'-(9-methylene)-immucillin-H/SO4 crystal complexes are prepared by hanging-drop vapor diffusion, HsPNP/immucillin-H/PO4 crystal complexes are prepared by sitting-drop vapor diffusion
Names used: HsPNP

Rinaldo-Matthis, A.; Wing, C.; Ghanem, M.; Deng, H.; Wu, P.; Gupta, A.; Tyler, P.C.; Evans, G.B.; Furneaux, R.H.; Almo, S.C.; Wang, C.C.; Schramm, V.L. Inhibition and structure of Trichomonas vaginalis purine nucleoside phosphorylase with picomolar transition state analogues (2007), Biochemistry, 46, 659-668.
Organisms: Bos taurus, Homo sapiens, Plasmodium falciparum, Trichomonas vaginalis
Protein: PNP (P55859) [Bos taurus]; PNP (P00491) [Homo sapiens]; PNP (Q8T9Z7) [Plasmodium falciparum]
Substrates and products: adenosine + phosphate -> adenine + alpha-D-ribose 1-phosphate [Trichomonas vaginalis]; guanosine + phosphate -> guanine + alpha-D-ribose 1-phosphate [Trichomonas vaginalis]; inosine + phosphate -> hypoxanthine + alpha-D-ribose 1-phosphate [Trichomonas vaginalis, Homo sapiens, Bos taurus]; p-nitrophenyl beta-D-ribofuranoside + phosphate -> ? [Trichomonas vaginalis]
Inhibitors (-): 4'-deaza-1'-aza-2'-deoxy-1'-(9-methylene)-immucillin-A (weak binding inhibitor) [Homo sapiens, Plasmodium falciparum]; 4'-deaza-1'-aza-2'-deoxy-1'-(9-methylene)-immucillin-A (dissociation constant of 30 pM, an inhibitor release half-time of 64 min. Tight binding with 4'-deaza-1'-aza-2'-deoxy-1'-(9-methylene)-immucillin-A is in part due to a 2.7 A ionic interaction between a PO4 oxygen and the N1' cation of the hydroxypyrrolidine. The interaction of the inhibitor with TvPNP is the tightest-binding enzymatic interaction known for an immucillin analogue of adenosine; tight binding inhibitor) [Trichomonas vaginalis]; 4'-deaza-1'-aza-2'-deoxy-1'-(9-methylene)-immucillin-G [Homo sapiens, Trichomonas vaginalis]; 4'-deaza-1'-aza-2'-deoxy-1'-(9-methylene)-immucillin-H [Trichomonas vaginalis]; immucillin-A (weak binding inhibitor) [Homo sapiens, Plasmodium falciparum]; immucillin-A (slow-onset tight binding inhibition, inhibitor release half-time of 17.2 min; slow-onset tightbinding inhibition with TvPNP, to give an equilibrium dissociation constant of 87 pM and an inhibitor release half-time of 17.2 min) [Trichomonas vaginalis]; immucillin-G (dissociation constant of 42 pM) [Homo sapiens]; immucillin-G (dissociation constant of 900 pM) [Plasmodium falciparum]; immucillin-G [Trichomonas vaginalis]; immucillin-H (dissociation constant: 23 pM) [Bos taurus]; immucillin-H (dissociation constant: 56 pM) [Homo sapiens]; immucillin-H [Trichomonas vaginalis]
Ki: 0.000001 mM for immucillin-A [Trichomonas vaginalis]; 0.000001 mM for immucillin-A (25°C, pH 7.4) [Trichomonas vaginalis]; 0.0000015 mM for 4'-deaza-1'-aza-2'-deoxy-1'-(9-methylene)-immucillin-A [Trichomonas vaginalis]; 0.0000015 mM for 4'-deaza-1'-aza-2'-deoxy-1'-(9-methylene)-immucillin-A (25°C, pH 7.4) [Trichomonas vaginalis]; 0.0000038 mM for 4'-deaza-1'-aza-2'-deoxy-1'-(9-methylene)-immucillin-H [Trichomonas vaginalis]; 0.0000038 mM for 4'-deaza-1'-aza-2'-deoxy-1'-(9-methylene)-immucillin-H (25°C, pH 7.4) [Trichomonas vaginalis]; 0.000012 mM for immucillin-H [Trichomonas vaginalis]; 0.000012 mM for immucillin-H (25°C, pH 7.4) [Trichomonas vaginalis]; 0.000016 mM for immucillin-G [Trichomonas vaginalis]; 0.000016 mM for immucillin-G (25°C, pH 7.4) [Trichomonas vaginalis]; 0.000018 mM for 4'-deaza-1'-aza-2'-deoxy-1'-(9-methylene)-immucillin-G [Trichomonas vaginalis]; 0.000018 mM for 4'-deaza-1'-aza-2'-deoxy-1'-(9-methylene)-immucillin-H (25°C, pH 7.4) [Trichomonas vaginalis]
KM: 0.0061 mM for adenosine [Trichomonas vaginalis]; 0.0061 mM for adenosine (25°C, pH 7.4) [Trichomonas vaginalis]; 0.025 mM for Inosine [Trichomonas vaginalis]; 0.025 mM for Inosine (25°C, pH 7.4) [Trichomonas vaginalis]; 0.06 mM for guanosine [Trichomonas vaginalis]; 0.06 mM for guanosine (25°C, pH 7.4) [Trichomonas vaginalis]; 0.09 mM for p-nitrophenyl beta-D-ribofuranoside [Trichomonas vaginalis]; 0.09 mM for p-nitrophenyl beta-D-ribofuranoside (25°C, pH 7.4) [Trichomonas vaginalis]
kcat: 0.001 s-1 for p-nitrophenyl beta-D-ribofuranoside (25°C, pH 7.4) [Trichomonas vaginalis]; 1 s-1 for p-nitrophenyl beta-D-ribofuranoside [Trichomonas vaginalis]; 1.1 s-1 for guanosine [Trichomonas vaginalis]; 1.1 s-1 for guanosine (25°C, pH 7.4) [Trichomonas vaginalis]; 1.7 s-1 for adenosine [Trichomonas vaginalis]; 1.7 s-1 for adenosine (25°C, pH 7.4) [Trichomonas vaginalis]; 1.8 s-1 for Inosine [Trichomonas vaginalis]; 1.8 s-1 for Inosine (25°C, pH 7.4) [Trichomonas vaginalis]
Crystal structure: crystal structures of the TvPNP/immucillin-A/PO4 and TvPNP/4'-deaza-1'-aza-2'-deoxy-1'-(9-methylene)-immucillin-A/PO4 ternary complexes [Trichomonas vaginalis]; crystal structures of the TvPNP/immucillin-A/PO4 and TvPNP/deaza-1'-aza-2'-deoxy-1'-(9-methylene)-immucillin-A /PO4 ternary complexes. [Trichomonas vaginalis]
Names used: HsPNP [Homo sapiens]; TvPNP [Trichomonas vaginalis]

Wielgus-Kutrowska, B.; Bzowska, A. Probing the mechanism of purine nucleoside phosphorylase by steady-state kinetic studies and ligand binding characterization determined by fluorimetric titrations (2006), Biochim. Biophys. Acta, 1764, 887-902.
Organisms: Cellulomonas sp.
Protein: punA (P81989)
Reaction and mechanism: purine ribonucleoside + phosphate = purine + alpha-D-ribose 1-phosphate (mechanism: 1. random binding of substrates, 2. potent binding and slow release of some reaction products leading to the circumstances that the chamical step is not the slowest one and that rapid-equilibrium assumptions do not hold, 3. dual role of phosphate, as substrate and as reaction modifier)
Substrates and products: 7-methylguanosine + phosphate -> 7-methylguanine + alpha-D-ribose 1-phosphate; inosine + phosphate -> hypoxanthine + alpha-D-ribose 1-phosphate
Inhibitors (-): 2-amino-6-oxo-9-[3-hydroxy-2-(phosphonomethoxy)propyl]-purine; 2-amino-9-[2-(phosphonomethoxy)ethyl]-6-sulfanylpurine; 7-methylguanine; 8-aza-2,6-diamino-(S)-9-[2-(phosphonomethoxy)ethyl]-purine; alpha-D-ribose 1-phosphate (mixed inhibition of phosphorolysis of inosine); guanine (competitive inhibition of hydrolysis of inosine); guanosine (uncompetitive with alpha-D-1-ribose 1-phosphate as varied substrate); phosphate
Ki: 0.0025 mM for guanine (25°C, pH 7.0, with phosphate as varied substrate); 0.0036 mM for guanine (25°C, pH 7.0, with inosine as varied substrate); 0.082 mM for 7-methylguanine (25°C, pH 7.0, with 7-methylguanosine as varied substrate); 0.8 mM for guanosine (25°C, pH 7.0, about, with alpha-D-ribose 1-phosphate as varied substrate); 2.5 mM for phosphate (25°C, pH 7.0, with alpha-D-ribose 1-phosphate as varied substrate); 4.7 mM for phosphate (25°C, pH 7.0, with guanine as varied substrate)
KM: 0.0264 mM for 7-methylguanosine (25°C, pH 7.0); 0.0343 mM for phosphate (25°C, pH 7.0, cosubstrate: 7-methylguanosine); 0.132 mM for phosphate (25°C, pH 7.0, cosubstrate: inosine)

Castilho, M.S.; Postigo, M.P.; de Paula, C.B.; Montanari, C.A.; Oliva, G.; Andricopulo, A.D. Two- and three-dimensional quantitative structure-activity relationships for a series of purine nucleoside phosphorylase inhibitors (2006), Bioorg. Med. Chem., 14, 516-527.
Organisms: Bos taurus
Protein: PNP (P55859) (calf)
Substrates and products: inosine + phosphate -> hypoxanthine + alpha-D-ribose 1-phosphate
Inhibitors (-): (3S)-3-(2-amino-4-oxo-4,5-dihydro-3H-pyrrolo[3,2-d]pyrimidin-7-yl)-3-(3-chlorophenyl)propanoic acid (IC50: 0.000036 mM); 2,6-diamino-7-(5-mercapto-3,3-dimethylpentyl)-3,5-dihydro-4H-pyrrolo[3,2-d]pyrimidin-4-one (IC50: 0.00005 mM); 2,6-diamino-7-(cyclohexylmethyl)-3,5-dihydro-4H-pyrrolo[3,2-d]pyrimidin-4-one (IC50: 0.0066 mM); 2,8-diamino-1,7-dihydro-6H-purine-6-thione (IC50: 0.00849 mM); 2,8-diamino-1,9-dihydro-6H-purin-6-one (IC50: 0.002299 mM); 2,8-diamino-3-(2-thienylmethyl)-3,9-dihydro-6H-purin-6-one (IC50: 0.001758 mM); 2,8-diamino-9-(1,3-thiazol-4-ylmethyl)-1,9-dihydro-6H-purin-6-one (IC50: 0.001043 mM); 2,8-diamino-9-(2-furylmethyl)-1,9-dihydro-6H-purin-6-one (IC50: 0.000092 mM; IC50: 0.00271 mM); 2,8-diamino-9-(2-thienylmethyl)-1,9-dihydro-6H-purin-6-one (IC50: 0.000497 mM); 2,8-diamino-9-(4-fluorobenzyl)-1,9-dihydro-6H-purin-6-one (IC50: 0.00417 mM); 2,8-diamino-9-(pyridin-2-ylmethyl)-1,9-dihydro-6H-purin-6-one (IC50: 0.001971 mM); 2,8-diamino-9-[(4-methyl-2-thienyl)methyl]-1,9-dihydro-6H-purin-6-one (IC50: 0.000362 mM); 2,8-diamino-9-[4-(1H-imidazol-1-yl)benzyl]-1,9-dihydro-6H-purin-6-one (IC50: 0.000852 mM); 2,8-diamino-9-[[1-(heptyloxy)-2-hydroxyethoxy]methyl]-1,9-dihydro-6H-purin-6-one (IC50: 0.00152 mM); 2-(3,4-dichlorophenyl)-5-thioxo-5,6-dihydro-1H-pyrazolo[4,3-d]pyrimidine-3,7(2H,4H)-dione (IC50: 0.00703 mM); 2-amino-7-(1,2-dithian-3-ylmethyl)-3,5-dihydro-4H-pyrrolo[3,2-d]pyrimidin-4-one (IC50: 0.000018 mM); 2-amino-7-(2,3,5-trichlorobenzyl)-3,5-dihydro-4H-pyrrolo[3,2-d]pyrimidin-4-one (IC50: 0.00024 mM); 2-amino-7-(2-chlorobenzyl)-3,5-dihydro-4H-pyrrolo[3,2-d]pyrimidin-4-one (IC50: 0.00012 mM); 2-amino-7-(2-furylmethyl)-3,5-dihydro-4H-pyrrolo[3,2-d]pyrimidin-4-one (IC50: 0.000083 mM); 2-amino-7-(2-hydroxybenzyl)-3,5-dihydro-4H-pyrrolo[3,2-d]pyrimidin-4-one (IC50: 0.00027 mM); 2-amino-7-(2-thienylmethyl)-3,5-dihydro-4H-pyrrolo[3,2-d]pyrimidin-4-one (IC50: 0.000021 mM); 2-amino-7-(2-thienylmethyl)-3,7-dihydro-4H-pyrrolo[2,3-d]pyrimidin-4-one (IC50: 0.000674 mM); 2-amino-7-(3,4-dichlorobenzyl)-3,5-dihydro-4H-pyrrolo[3,2-d]pyrimidin-4-one (IC50: 0.000017 mM); 2-amino-7-(3-chlorobenzyl)-3,5-dihydro-4H-pyrrolo[3,2-d]pyrimidin-4-one (IC50: 0.00002 mM); 2-amino-7-(3-fluorobenzyl)-3,5-dihydro-4H-pyrrolo[3,2-d]pyrimidin-4-one (IC50: 0.000024 mM); 2-amino-7-(3-hydroxybenzyl)-3,5-dihydro-4H-pyrrolo[3,2-d]pyrimidin-4-one (IC50: 0.00007 mM); 2-amino-7-(3-methoxybenzyl)-3,5-dihydro-4H-pyrrolo[3,2-d]pyrimidin-4-one (IC50: 0.000082 mM); 2-amino-7-(3-methylbenzyl)-3,5-dihydro-4H-pyrrolo[3,2-d]pyrimidin-4-one (IC50: 0.000057mM); 2-amino-7-(3-thienylmethyl)-3,5-dihydro-4H-pyrrolo[3,2-d]pyrimidin-4-one (IC50: 0.000025 mM); 2-amino-7-(4-chlorobenzyl)-3,5-dihydro-4H-pyrrolo[3,2-d]pyrimidin-4-one (IC50: 0.000025 mM); 2-amino-7-(4-iodobenzyl)-3,5-dihydro-4H-pyrrolo[3,2-d]pyrimidin-4-one (IC50: 0.000023 mM); 2-amino-7-(biphenyl-4-ylmethyl)-3,5-dihydro-4H-pyrrolo[3,2-d]pyrimidin-4-one (IC50: 0.000546 mM); 2-amino-7-(cycloheptylmethyl)-3,5-dihydro-4H-pyrrolo[3,2-d]pyrimidin-4-one (IC50: 0.00003 mM); 2-amino-7-(cyclohexylmethyl)-3,5-dihydro-4H-pyrrolo[3,2-d]pyrimidin-4-one (IC50: 0.000047 mM); 2-amino-7-(cyclopentylmethyl)-3,5-dihydro-4H-pyrrolo[3,2-d]pyrimidin-4-one (IC50: 0.000029 mM); 2-amino-7-(piperidin-3-ylmethyl)-3,5-dihydro-4H-pyrrolo[3,2-d]pyrimidin-4-one (IC50: 0.001 mM); 2-amino-7-(pyridin-2-ylmethyl)-3,5-dihydro-4H-pyrrolo[3,2-d]pyrimidin-4-one (IC50: 0.000015 mM); 2-amino-7-(pyridin-3-ylmethyl)-3,5-dihydro-4H-pyrrolo[3,2-d]pyrimidin-4-one (IC50: 0.000025 mM); 2-amino-7-(pyridin-4-ylmethyl)-3,5-dihydro-4H-pyrrolo[3,2-d]pyrimidin-4-one (IC50: 0.000064 mM); 2-amino-7-(tetrahydro-2-thienylmethyl)-3,5-dihydro-4H-pyrrolo[3,2-d]pyrimidin-4-one (IC50: 0.000011 mM); 2-amino-7-(tetrahydrofuran-2-ylmethyl)-3,5-dihydro-4H-pyrrolo[3,2-d]pyrimidin-4-one (IC50: 0.00007 mM); 2-amino-7-benzyl-3,5-dihydro-4H-pyrrolo[3,2-d]pyrimidin-4-one (IC50: 0.000051 mM); 2-amino-7-cyclohex-1-en-1-yl-3,5-dihydro-4H-pyrrolo[3,2-d]pyrimidin-4-one (IC50: 0.0019 mM)
Inhibitors (-): 2-amino-7-phenoxy-3,5-dihydro-4H-pyrrolo[3,2-d]pyrimidin-4-one (IC50: 0.000042 mM); 2-amino-7-[(3-methylcyclohexyl)methyl]-3,5-dihydro-4H-pyrrolo[3,2-d]pyrimidin-4-one (IC50: 0.000025 mM); 2-amino-7-[(3-tert-butylcyclohexyl)methyl]-3,5-dihydro-4H-pyrrolo[3,2-d]pyrimidin-4-one (IC50: 0.000025 mM); 2-amino-7-[(4-chloropyridin-3-yl)methyl]-3,5-dihydro-4H-pyrrolo[3,2-d]pyrimidin-4-one (IC50: 0.000135 mM); 2-amino-7-[3-(benzyloxy)benzyl]-3,5-dihydro-4H-pyrrolo[3,2-d]pyrimidin-4-one (IC50: 0.000124 mM; IC50: 0.000147 mM); 2-amino-7-[3-(trifluoromethyl)benzyl]-3,5-dihydro-4H-pyrrolo[3,2-d]pyrimidin-4-one (IC50: 0.000036 mM); 2-amino-7-[[(1R,3S,5S,7S)-4-methyl-2-adamantyl]methyl]-3,5-dihydro-4H-pyrrolo[3,2-d]pyrimidin-4-one (IC50: 0.00009 mM); 2-amino-9-(2-thienylmethyl)-8-thioxo-1,7,8,9-tetrahydro-6H-purin-6-one (IC50: 0.002866 mM); 2-phenyl-5,7-dithioxo-1,2,4,5,6,7-hexahydro-3H-pyrazolo[4,3-d]pyrimidin-3-one (IC50: 0.02284 mM); 3-(2-amino-4-oxo-4,5-dihydro-3H-pyrrolo[3,2-d]pyrimidin-7-yl)-3-phenylpropanoic acid (IC50: 0.000047 mM); 3-(3-chlorophenyl)-3-(2,6-diamino-4-oxo-4,5-dihydro-3H-pyrrolo[3,2-d]pyrimidin-7-yl)propanenitrile (IC50: 0.000011 mM); 3-(3-chlorophenyl)-3-(4-oxo-4,5-dihydro-3H-pyrrolo[3,2-d]pyrimidin-7-yl)propanenitrile (IC50: 0.00001 mM); 3-(4-oxo-4,5-dihydro-3H-pyrrolo[3,2-d]pyrimidin-7-yl)-3-pyridin-3-ylpropanenitrile (IC50: 0.000039 mM); 5-(2,6-diamino-4-oxo-4,5-dihydro-3H-pyrrolo[3,2-d]pyrimidin-7-yl)-3,3-dimethylpentane-1-sulfonamide (IC50: 0.0001 mM); 5-amino-3-(2-thienylmethyl)-3,6-dihydro-7H-[1,2,3]triazolo[4,5-d]pyrimidin-7-one (IC50: 0.001839 mM); 6-(2,6-diamino-4-oxo-4,5-dihydro-3H-pyrrolo[3,2-d]pyrimidin-7-yl)-4,4-dimethylhexanamide (IC50: 0.2 mM); 6-(2,6-diamino-4-oxo-4,5-dihydro-3H-pyrrolo[3,2-d]pyrimidin-7-yl)-4,4-dimethylhexanenitrile (IC50: 0.00026 mM); 6-amino-7-(2-thienylmethyl)-3,5-dihydro-4H-pyrrolo[3,2-d]pyrimidin-4-one (IC50: 0.00016 mM); 7-(3-thienylmethyl)-3,5-dihydro-4H-pyrrolo[3,2-d]pyrimidin-4-one (IC50: 0.000028 mM); 7-(cyclopentylmethyl)-3,5-dihydro-4H-pyrrolo[3,2-d]pyrimidin-4-one (IC50: 0.000029 mM); 7-(pyridin-3-ylmethyl)-3,5-dihydro-4H-pyrrolo[3,2-d]pyrimidin-4-one (IC50: 0.00004 mM); 7-benzyl-3,5-dihydro-4H-pyrrolo[3,2-d]pyrimidin-4-one (IC50: 0.000035 mM); 7-[3-(benzyloxy)benzyl]-3,5-dihydro-4H-pyrrolo[3,2-d]pyrimidin-4-one (IC50: 0.00019 mM)
IC50: 0.00001 mM for 3-(3-chlorophenyl)-3-(4-oxo-4,5-dihydro-3H-pyrrolo[3,2-d]pyrimidin-7-yl)propanenitrile (IC50: 0.00001 mM); 0.000011 mM for 2-amino-7-(tetrahydro-2-thienylmethyl)-3,5-dihydro-4H-pyrrolo[3,2-d]pyrimidin-4-one (IC50: 0.000011 mM); 0.000011 mM for 3-(3-chlorophenyl)-3-(2,6-diamino-4-oxo-4,5-dihydro-3H-pyrrolo[3,2-d]pyrimidin-7-yl)propanenitrile (IC50: 0.000011 mM); 0.000015 mM for 2-amino-7-(pyridin-2-ylmethyl)-3,5-dihydro-4H-pyrrolo[3,2-d]pyrimidin-4-one (IC50: 0.000015 mM); 0.000017 mM for 2-amino-7-(3,4-dichlorobenzyl)-3,5-dihydro-4H-pyrrolo[3,2-d]pyrimidin-4-one (IC50: 0.000017 mM); 0.000018 mM for 2-amino-7-(1,2-dithian-3-ylmethyl)-3,5-dihydro-4H-pyrrolo[3,2-d]pyrimidin-4-one (IC50: 0.000018 mM); 0.00002 mM for 2-amino-7-(3-chlorobenzyl)-3,5-dihydro-4H-pyrrolo[3,2-d]pyrimidin-4-one (IC50: 0.00002 mM); 0.000021 mM for 2-amino-7-(2-thienylmethyl)-3,5-dihydro-4H-pyrrolo[3,2-d]pyrimidin-4-one (IC50: 0.000021 mM); 0.000023 mM for 2-amino-7-(4-iodobenzyl)-3,5-dihydro-4H-pyrrolo[3,2-d]pyrimidin-4-one (IC50: 0.000023 mM); 0.000024 mM for 2-amino-7-(3-fluorobenzyl)-3,5-dihydro-4H-pyrrolo[3,2-d]pyrimidin-4-one (IC50: 0.000024 mM); 0.000025 mM for 2-amino-7-(3-thienylmethyl)-3,5-dihydro-4H-pyrrolo[3,2-d]pyrimidin-4-one (IC50: 0.000025 mM); 0.000025 mM for 2-amino-7-(pyridin-3-ylmethyl)-3,5-dihydro-4H-pyrrolo[3,2-d]pyrimidin-4-one (IC50: 0.000025 mM); 0.000025 mM for 2-amino-7-[(3-tert-butylcyclohexyl)methyl]-3,5-dihydro-4H-pyrrolo[3,2-d]pyrimidin-4-one (IC50: 0.000025 mM); 0.000025 mM for 2-amino-7-(4-chlorobenzyl)-3,5-dihydro-4H-pyrrolo[3,2-d]pyrimidin-4-one (IC50: 0.000025 mM); 0.000025 mM for 2-amino-7-[(3-methylcyclohexyl)methyl]-3,5-dihydro-4H-pyrrolo[3,2-d]pyrimidin-4-one (IC50: 0.000025 mM); 0.000028 mM for 7-(3-thienylmethyl)-3,5-dihydro-4H-pyrrolo[3,2-d]pyrimidin-4-one (IC50: 0.000028 mM); 0.000029 mM for 2-amino-7-(cyclopentylmethyl)-3,5-dihydro-4H-pyrrolo[3,2-d]pyrimidin-4-one (IC50: 0.000029 mM); 0.000029 mM for 7-(cyclopentylmethyl)-3,5-dihydro-4H-pyrrolo[3,2-d]pyrimidin-4-one (IC50: 0.000029 mM); 0.00003 mM for 2-amino-7-(cycloheptylmethyl)-3,5-dihydro-4H-pyrrolo[3,2-d]pyrimidin-4-one (IC50: 0.00003 mM); 0.000035 mM for 7-benzyl-3,5-dihydro-4H-pyrrolo[3,2-d]pyrimidin-4-one (IC50: 0.000035 mM); 0.000036 mM for 2-amino-7-[3-(trifluoromethyl)benzyl]-3,5-dihydro-4H-pyrrolo[3,2-d]pyrimidin-4-one (IC50: 0.000036 mM); 0.000036 mM for (3S)-3-(2-amino-4-oxo-4,5-dihydro-3H-pyrrolo[3,2-d]pyrimidin-7-yl)-3-(3-chlorophenyl)propanoic acid (IC50: 0.000036 mM); 0.000039 mM for 3-(4-oxo-4,5-dihydro-3H-pyrrolo[3,2-d]pyrimidin-7-yl)-3-pyridin-3-ylpropanenitrile (IC50: 0.000039 mM); 0.00004 mM for 7-(pyridin-3-ylmethyl)-3,5-dihydro-4H-pyrrolo[3,2-d]pyrimidin-4-one (IC50: 0.00004 mM); 0.000042 mM for 2-amino-7-phenoxy-3,5-dihydro-4H-pyrrolo[3,2-d]pyrimidin-4-one (IC50: 0.000042 mM); 0.000047 mM for 2-amino-7-(cyclohexylmethyl)-3,5-dihydro-4H-pyrrolo[3,2-d]pyrimidin-4-one (IC50: 0.000047 mM); 0.000047 mM for 3-(2-amino-4-oxo-4,5-dihydro-3H-pyrrolo[3,2-d]pyrimidin-7-yl)-3-phenylpropanoic acid (IC50: 0.000047 mM); 0.00005 mM for 2,6-diamino-7-(5-mercapto-3,3-dimethylpentyl)-3,5-dihydro-4H-pyrrolo[3,2-d]pyrimidin-4-one (IC50: 0.00005 mM); 0.000051 mM for 2-amino-7-benzyl-3,5-dihydro-4H-pyrrolo[3,2-d]pyrimidin-4-one (IC50: 0.000051 mM); 0.000057 mM for 2-amino-7-(3-methylbenzyl)-3,5-dihydro-4H-pyrrolo[3,2-d]pyrimidin-4-one (IC50: 0.000057mM); 0.000064 mM for 2-amino-7-(pyridin-4-ylmethyl)-3,5-dihydro-4H-pyrrolo[3,2-d]pyrimidin-4-one (IC50: 0.000064 mM); 0.00007 mM for 2-amino-7-(tetrahydrofuran-2-ylmethyl)-3,5-dihydro-4H-pyrrolo[3,2-d]pyrimidin-4-one (IC50: 0.00007 mM); 0.00007 mM for 2-amino-7-(3-hydroxybenzyl)-3,5-dihydro-4H-pyrrolo[3,2-d]pyrimidin-4-one (IC50: 0.00007 mM); 0.000082 mM for 2-amino-7-(3-methoxybenzyl)-3,5-dihydro-4H-pyrrolo[3,2-d]pyrimidin-4-one (IC50: 0.000082 mM); 0.000083 mM for 2-amino-7-(2-furylmethyl)-3,5-dihydro-4H-pyrrolo[3,2-d]pyrimidin-4-one (IC50: 0.000083 mM); 0.00009 mM for 2-amino-7-[[(1R,3S,5S,7S)-4-methyl-2-adamantyl]methyl]-3,5-dihydro-4H-pyrrolo[3,2-d]pyrimidin-4-one (IC50: 0.00009 mM)
IC50: 0.000092 mM for 2,8-diamino-9-(2-furylmethyl)-1,9-dihydro-6H-purin-6-one (IC50: 0.000092 mM); 0.0001 mM for 5-(2,6-diamino-4-oxo-4,5-dihydro-3H-pyrrolo[3,2-d]pyrimidin-7-yl)-3,3-dimethylpentane-1-sulfonamide (IC50: 0.0001 mM); 0.00012 mM for 2-amino-7-(2-chlorobenzyl)-3,5-dihydro-4H-pyrrolo[3,2-d]pyrimidin-4-one (IC50: 0.00012 mM); 0.000124 mM for 2-amino-7-[3-(benzyloxy)benzyl]-3,5-dihydro-4H-pyrrolo[3,2-d]pyrimidin-4-one (IC50: 0.000124 mM); 0.000135 mM for 2-amino-7-[(4-chloropyridin-3-yl)methyl]-3,5-dihydro-4H-pyrrolo[3,2-d]pyrimidin-4-one (IC50: 0.000135 mM); 0.000147 mM for 2-amino-7-[3-(benzyloxy)benzyl]-3,5-dihydro-4H-pyrrolo[3,2-d]pyrimidin-4-one (IC50: 0.000147 mM); 0.00016 mM for 6-amino-7-(2-thienylmethyl)-3,5-dihydro-4H-pyrrolo[3,2-d]pyrimidin-4-one (IC50: 0.00016 mM); 0.00019 mM for 7-[3-(benzyloxy)benzyl]-3,5-dihydro-4H-pyrrolo[3,2-d]pyrimidin-4-one (IC50: 0.00019 mM); 0.00024 mM for 2-amino-7-(2,3,5-trichlorobenzyl)-3,5-dihydro-4H-pyrrolo[3,2-d]pyrimidin-4-one (IC50: 0.00024 mM); 0.00026 mM for 6-(2,6-diamino-4-oxo-4,5-dihydro-3H-pyrrolo[3,2-d]pyrimidin-7-yl)-4,4-dimethylhexanenitrile (IC50: 0.00026 mM); 0.00027 mM for 2-amino-7-(2-hydroxybenzyl)-3,5-dihydro-4H-pyrrolo[3,2-d]pyrimidin-4-one (IC50: 0.00027 mM); 0.000362 mM for 2,8-diamino-9-[(4-methyl-2-thienyl)methyl]-1,9-dihydro-6H-purin-6-one (IC50: 0.000362 mM); 0.000497 mM for 2,8-diamino-9-(2-thienylmethyl)-1,9-dihydro-6H-purin-6-one (IC50: 0.000497 mM); 0.000546 mM for 2-amino-7-(biphenyl-4-ylmethyl)-3,5-dihydro-4H-pyrrolo[3,2-d]pyrimidin-4-one (IC50: 0.000546 mM); 0.000674 mM for 2-amino-7-(2-thienylmethyl)-3,7-dihydro-4H-pyrrolo[2,3-d]pyrimidin-4-one (IC50: 0.000674 mM); 0.000852 mM for 2,8-diamino-9-[4-(1H-imidazol-1-yl)benzyl]-1,9-dihydro-6H-purin-6-one (IC50: 0.000852 mM); 0.001 mM for 2-amino-7-(piperidin-3-ylmethyl)-3,5-dihydro-4H-pyrrolo[3,2-d]pyrimidin-4-one (IC50: 0.001 mM); 0.001043 mM for 2,8-diamino-9-(1,3-thiazol-4-ylmethyl)-1,9-dihydro-6H-purin-6-one (IC50: 0.001043 mM); 0.00152 mM for 2,8-diamino-9-[[1-(heptyloxy)-2-hydroxyethoxy]methyl]-1,9-dihydro-6H-purin-6-one (IC50: 0.00152 mM); 0.001758 mM for 2,8-diamino-3-(2-thienylmethyl)-3,9-dihydro-6H-purin-6-one (IC50: 0.001758 mM); 0.001839 mM for 5-amino-3-(2-thienylmethyl)-3,6-dihydro-7H-[1,2,3]triazolo[4,5-d]pyrimidin-7-one (IC50: 0.001839 mM); 0.0019 mM for 2-amino-7-cyclohex-1-en-1-yl-3,5-dihydro-4H-pyrrolo[3,2-d]pyrimidin-4-one (IC50: 0.0019 mM); 0.001971 mM for 2,8-diamino-9-(pyridin-2-ylmethyl)-1,9-dihydro-6H-purin-6-one (IC50: 0.001971 mM); 0.002299 mM for 2,8-diamino-1,9-dihydro-6H-purin-6-one (IC50: 0.002299 mM); 0.00271 mM for 2,8-diamino-9-(2-furylmethyl)-1,9-dihydro-6H-purin-6-one (IC50: 0.00271 mM); 0.002866 mM for 2-amino-9-(2-thienylmethyl)-8-thioxo-1,7,8,9-tetrahydro-6H-purin-6-one (IC50: 0.002866 mM); 0.00417 mM for 2,8-diamino-9-(4-fluorobenzyl)-1,9-dihydro-6H-purin-6-one (IC50: 0.00417 mM); 0.0066 mM for 2,6-diamino-7-(cyclohexylmethyl)-3,5-dihydro-4H-pyrrolo[3,2-d]pyrimidin-4-one (IC50: 0.0066 mM); 0.00703 mM for 2-(3,4-dichlorophenyl)-5-thioxo-5,6-dihydro-1H-pyrazolo[4,3-d]pyrimidine-3,7(2H,4H)-dione (IC50: 0.00703 mM); 0.00849 mM for 2,8-diamino-1,7-dihydro-6H-purine-6-thione (IC50: 0.00849 mM); 0.02284 mM for 2-phenyl-5,7-dithioxo-1,2,4,5,6,7-hexahydro-3H-pyrazolo[4,3-d]pyrimidin-3-one (IC50: 0.02284 mM); 0.2 mM for 6-(2,6-diamino-4-oxo-4,5-dihydro-3H-pyrrolo[3,2-d]pyrimidin-7-yl)-4,4-dimethylhexanamide (IC50: 0.2 mM)
Source tissue: spleen